# Lobeline (INN)
KEGG drug D02364

Properties
- Formula: C22H27NO2
- Exact mass: 337.2042
- Mol weight: 337.4553
- Source: Lobelia inflata

Efficacy
- Respiratory stimulant

Pathways of the targets
- Neuroactive ligand-receptor interaction (hsa04080)
- Cholinergic synapse (hsa04725)

Class
- Neuropsychiatric agent
- DG01571  Nicotinic cholinergic receptor partial agonist

Classification
- Drug groups > Neuropsychiatric agent > DG01571  Nicotinic cholinergic receptor partial agonist > DG01287  Lobeline
- Target-based classification of drugs > Ion channels > Ligand-gated ion channels > Acetylcholine (nicotinic) > CHRN

Comment
- Same as: C07475
- Chemical structure group: DG01287

Cross-references
- CAS: 90-69-7
- PubChem: 7849423
- ChEBI: 48723
- PDB-CCD: L0B[PDBj]
- LigandBox: D02364
- NIKKAJI: J9.320C
